CRHR2: pathway-derived functional interactions
Reactome functional interaction network. Organism: Homo sapiens.

CRHR2 inhibits (-) and is acted on by [activation, inhibition] KLF4.
CRHR2 is acted on by [catalysis, same complex, shared input] GNAS, GNB1, GNG2.
CRHR2 is acted on by [catalysis, shared input] ADORA2B.
CRHR2 is functionally linked, without direction, to [same complex, shared input] CRH, UCN, UCN2, UCN3.